Text mining of the figure suggests these Homo sapiens genes: H19, CTNNB1, MIR155HG, ZEB2, ZEB1, PTBP1, MALAT1, APC, SNHG15, SOX2, MIR22HG, SOX2-OT, CCND1, EGFR
Text mining of the figure suggests these Mus musculus genes: H19, Ctnnb1, Mir155hg, Zeb2, Zeb1, Ptbp1, Malat1, Apc, Snhg15, Sox2, Mir22hg, Sox2ot, Bc1, Myc, Ccnd1, Egfr

Caption: A schematic illustration of the crosstalk between lncRNAs and Wnt/β-catenin pathway involved in the modulation of the sensitivity of glioma cells to chemotherapeutic agents. Downregulation of lncRNA H19 could promote the sensitivity of glioma cells to temozolomide via inhibiting EMT through the suppression of the Wnt/β-Catenin signaling cascade. Silencing of H19 could downregulate the expression level of β-catenin and its downstream targets c-myc and Survivin in temozolomide-treated glioma cells (). Besides, downregulating the expression of lncRNA MIR22HG could suppress the Wnt/β-catenin signaling pathway via loss of miR-22-3p and -5p. This could in turn lead to attenuating cell proliferation, invasion as well as tumor growth in glioma cells. MIR22HG silencing could result in downregulating the expression level of β-catenin, a key transcriptional regulator of Wnt, along with the inhibition of several Wnt downstream targets, containing c-Myc, cyclin D1, and LEF1, as well as a reduction in the expression of phospho-GSK3β (Ser9) in tumor cells (). Besides, upregulation of lncRNA MIR155HG could promote temozolomide resistance in glioma cells through directly regulating canonical Wnt/β-catenin pathway activation via binding to PTBP1 in tumor cells ().
Paper: Role of Long Non-Coding RNAs in Conferring Resistance in Tumors of the Nervous System. Soudeh Ghafouri-Fard, et al. Front Oncol. 2021;11:670917. PMC8219921, F1
Pathway figure: Long Non-Coding RNAs in Conferring Resistance in Tumors of the Nervous System
